CCND1+CDK6+CDKN1B
Organism: Homo sapiens
Identifier: complex of P24385_P46527_Q00534

Regulation collected from pathway and interaction resources:
CCNH+CDK7+MNAT1 complex activates CCND1+CDK6+CDKN1B [SPIKE; PMID 18319725]